Type: complex
Organism: Homo sapiens

Curated causal relations that act on it:
ABCE1 (ATP-binding cassette sub-family E member 1) is a component of [this complex].
  Evidence (PMID 21448132; Homo sapiens): No-go decay (NGD) and non-stop decay (NSD) are eukaryotic surveillance mechanisms that target mRNAs on which elongation complexes (ECs) are stalled by, for example, stable secondary structures (NGD) or due to the absence of a stop codon (NSD). Two interacting proteins Dom34(yeast)/Pelota(mammals) and Hbs1, which are paralogues of eRF1 and eRF3, are implicated in these processes. Dom34/Hbs1 were shown to promote dissociation of stalled ECs and release of intact peptidyl-tRNA. Using an in vitro reconstitution approach, we investigated the activities of mammalian Pelota/Hbs1 and report that Pelota/Hbs1 also induced dissociation of ECs and release of peptidyl-tRNA, but only in the presence of ABCE1.

HBS1L (HBS1-like protein) is a component of [this complex].
  Evidence (PMID 21448132; Homo sapiens): No-go decay (NGD) and non-stop decay (NSD) are eukaryotic surveillance mechanisms that target mRNAs on which elongation complexes (ECs) are stalled by, for example, stable secondary structures (NGD) or due to the absence of a stop codon (NSD). Two interacting proteins Dom34(yeast)/Pelota(mammals) and Hbs1, which are paralogues of eRF1 and eRF3, are implicated in these processes. Dom34/Hbs1 were shown to promote dissociation of stalled ECs and release of intact peptidyl-tRNA.

PELO (Protein pelota homolog) is a component of [this complex].
  Evidence (PMID 21448132; Homo sapiens): No-go decay (NGD) and non-stop decay (NSD) are eukaryotic surveillance mechanisms that target mRNAs on which elongation complexes (ECs) are stalled by, for example, stable secondary structures (NGD) or due to the absence of a stop codon (NSD). Two interacting proteins Dom34(yeast)/Pelota(mammals) and Hbs1, which are paralogues of eRF1 and eRF3, are implicated in these processes. Dom34/Hbs1 were shown to promote dissociation of stalled ECs and release of intact peptidyl-tRNA. Using an in vitro reconstitution approach, we investigated the activities of mammalian Pelota/Hbs1 and report that Pelota/Hbs1 also induced dissociation of ECs and release of peptidyl-tRNA, but only in the presence of ABCE1.

Regulated entity: Pelota-HBS1L ribosome dissociation complex
Identifier: SIGNOR-C718
Members: ABCE1, HBS1L, PELO